MNXR197486: N(omega)-hydroxy-L-arginine amidinohydrolase

Reaction: L-hydroxyarginine (MNXM1371097) + H(+) (MNXM1) + H2O (WATER) = hydroxyurea (MNXM56954) + L-ornithine (MNXM741175)
Mass and charge balanced.
Compounds:
- L-hydroxyarginine (MNXM1371097; seedM:cpd23915), C6H14N4O3, charge 0, SMILES NC(N=O)NCCC[C@H]([NH3+])C(=O)[O-]
- H(+) (MNXM1; mnx:PROTON), H, charge 1, SMILES [H+]
- H2O (WATER; mnx:WATER), H2O, charge 0, SMILES [H]O[H]
- hydroxyurea (MNXM56954; chebi:44423), CH4N2O2, charge 0, SMILES [H]ON([H])C(=O)N([H])[H]
- L-ornithine (MNXM741175; chebi:46911), C5H13N2O2, charge 1, SMILES [NH3+]CCC[C@H]([NH3+])C(=O)[O-]
EC numbers: 3.5.3.25 (N(omega)-hydroxy-L-arginine amidinohydrolase)

The same reaction in each source database:
- ModelSEED rxn46320: H2O + L-hydroxyarginine = Ornithine + Hydroxyurea
